MAN1B1 (Homo sapiens): relations recorded in KEGG
Pathway Commons derived these pairs by rule from the database's reactions. Any PMIDs belong to those reactions, and may not test the pair.

MAN1B1 catalyses a step that follows the step catalysed by GLA.
MAN1B1 catalyses a step that precedes the step catalysed by GLA.